# TCP11
Organism: Homo sapiens
Identifier: Q8WWU5
Protein name: T-complex protein 11 homolog

Regulation collected from pathway and interaction resources:
- AR (Androgen receptor) regulates transcription of TCP11 [HTRIdb; PMID 20610535]
- Binding partners, no direction known: IKBKG [InnateDB, Lit-BM-17; PMID 20098747]

Intercellular roles and location: intracellular, transmembrane